Pyruvate kinase PKLR (Plastidial pyruvate kinase 4, chloroplastic, PKP4, UniProt Q9M3B6)

Organism: Arabidopsis thaliana
EC: 2.7.1.40
Copies in the complex: 4

Reactions catalysed
Adenosine triphosphate + Pyruvic acid <=> Adenosine diphosphate + Phosphoenolpyruvic acid